PIGG (Homo sapiens): relations recorded in Comparative Toxicogenomics Database
Gene-to-gene relations here were derived automatically, often by joining two papers through a shared chemical. They need not mean that one gene acts on the other.

PIGG has its expression controlled by INS [PMID 28628672].
PIGG is affected by 3-isobutyl-1-methyl-7H-xanthine [PMID 28628672]; 4,4'-sulfonyldiphenol [PMID 31601247]; Arsenic [PMID 25304211]; CGP 52608 [PMID 28238834]; FR900359 [PMID 37730182]; Selenium [PMID 19244175]; Vitamin E [PMID 19244175]; all-trans-retinoic acid [PMID 33167477]; aristolochic acid A [PMID 33212167]; bisphenol F [PMID 28628672]; caffeine [PMID 35688186]; carbamazepine [PMID 25979313]; dexamethasone [PMID 28628672]; fulvestrant [PMID 31601247]; indometacin [PMID 28628672]; ivermectin [PMID 32959892]; methyl methanesulfonate [PMID 23649840]; urethane [PMID 28818685]; valproic acid [PMID 25979313, 29154799].
PIGG is in a complex with RORA.